A compound

[Properties]
- Formula: C4H6O5S
- Exact mass: 165.9936
- Mol weight: 166.15

[Reactions]
- S-(Formylmethyl)glutathione <=> this compound (R07115)

[Pathways]
- Metabolism of xenobiotics by cytochrome P450 (map00980)

This compound is Thiodiacetic acid sulfoxide.
KEGG compound C14873

[Cross-references]
- CAS: 33388-14-6
- PubChem: 17395871
- ChEBI: 35013
- J-GLOBAL: J437.664A
